Pseudomonas aeruginosa PA14 (BioModels MODEL2205090001): Carbon fixation pathways in prokaryotes
Organism: Pseudomonas aeruginosa UCBPP-PA14
17 reactions and 36 genes.
The model assigns no subsystems; reactions are grouped by the KEGG pathway of their KEGG reaction, so a group may be only a fragment of its pathway.

reaction | equation | compartment | EC | gene rule | PMID
ACKr: Acetate kinase | Acetate + ATP ⇌ Acetyl phosphate + ADP | cytosol | 2.7.2.15, 2.7.2.1 | PA14_53470 | -
PTAr: Phosphotransacetylase | Acetyl-CoA + Phosphate ⇌ Acetyl phosphate + CoA | cytosol | 2.3.1.8 | PA14_53480 | -
ACONTa: Aconitase (half-reaction A, Citrate hydro-lyase) | Citrate ⇌ Cis-Aconitate + H2O | cytosol | 4.2.1.3, 4.2.1.99 | PA14_41470 or PA14_44290 | -
ACONTb: Aconitase (half-reaction B, Isocitrate hydro-lyase) | Cis-Aconitate + H2O ⇌ Isocitrate | cytosol | 4.2.1.3, 4.2.1.99 | PA14_41470 or PA14_44290 | -
ICDHyr: Isocitrate dehydrogenase (NADP) | Isocitrate + NADP+ ⇌ 2-Oxoglutarate + CO2 + NADPH | cytosol | 1.1.1.42 | PA14_30180 or PA14_30190 | -
ACS: Acetyl-CoA synthetase | Acetate + ATP + CoA → Acetyl-CoA + AMP + Diphosphate | cytosol | 6.2.1.1, 6.2.1.16 | PA14_52800 or PA14_62630 or PA14_38690 or PA14_31500 | -
ACACT1r: Acetyl-CoA C-acetyltransferase | 2 Acetyl-CoA ⇌ Acetoacetyl-CoA + CoA | cytosol | 2.3.1.9, 2.3.1.16 | PA14_63250 or PA14_19430 or PA14_38630 or PA14_26010 or PA14_42090 or PA14_17880 or PA14_31530 | -
ACCOAC: Acetyl-CoA carboxylase | Acetyl-CoA + ATP + Bicarbonate → ADP + H+ + Malonyl-CoA + Phosphate | cytosol | 6.4.1.2, 6.3.4.14 | PA14_17270 and PA14_64100 and PA14_64110 and PA14_23860 | -
ECOAH1: 3-hydroxyacyl-CoA dehydratase (3-hydroxybutanoyl-CoA) | (S)-3-Hydroxybutanoyl-CoA ⇌ Crotonoyl-CoA + H2O | cytosol | 4.2.1.55, 4.2.1.150, 4.2.1.17, 1.1.1.35, 5.1.2.3, 5.3.3.8 | PA14_25080 or PA14_68530 or PA14_54640 or PA14_42080 or PA14_41950 or PA14_56250 | -
FUM: Fumarase | Fumarate + H2O ⇌ L-Malate | cytosol | 4.2.1.2 | PA14_53220 or PA14_56300 or PA14_58030 | -
PC: Pyruvate carboxylase | ATP + Bicarbonate + Pyruvate → ADP + H+ + Oxaloacetate + Phosphate | cytosol | 6.4.1.1 | PA14_71740 and PA14_71720 | -
PPS: Phosphoenolpyruvate synthase | ATP + H2O + Pyruvate → AMP + 2 H+ + Phosphoenolpyruvate + Phosphate | cytosol | 2.7.9.2 | PA14_41670 | -
PPC: Phosphoenolpyruvate carboxylase | CO2 + H2O + Phosphoenolpyruvate → H+ + Oxaloacetate + Phosphate | cytosol | 4.1.1.31 | PA14_16690 | -
HACD1i: 3-hydroxyacyl-CoA dehydrogenase (acetoacetyl-CoA) | (S)-3-Hydroxybutanoyl-CoA + NAD+ → Acetoacetyl-CoA + H+ + NADH | cytosol | 1.1.1.35, 4.2.1.17, 5.1.2.3, 5.3.3.8 | PA14_25080 or PA14_68530 or PA14_42080 | -
MTHFD: Methylenetetrahydrofolate dehydrogenase (NADP) | 5,10-Methylenetetrahydrofolate + NADP+ ⇌ 5,10-Methenyltetrahydrofolate + NADPH | cytosol | 1.5.1.5, 3.5.4.9 | PA14_41350 | -
MTHFC: Methenyltetrahydrofolate cyclohydrolase | H2O + 5,10-Methenyltetrahydrofolate ⇌ 10-Formyltetrahydrofolate + H+ | cytosol | 3.5.4.9, 1.5.1.15, 1.5.1.5 | PA14_41350 | -
MTHFR2: 5,10-methylenetetrahydrofolate reductase (NADH) | 2 H+ + 5,10-Methylenetetrahydrofolate + NADH → 5-Methyltetrahydrofolate + NAD+ | cytosol | 1.5.1.20 | PA14_05590 | -

Genes: PA14_63250, PA14_19430, PA14_38630, PA14_26010, PA14_42090, PA14_17880, PA14_31530, PA14_17270, PA14_64100, PA14_64110, PA14_23860, PA14_53470, PA14_41470, PA14_44290, PA14_52800, PA14_62630, PA14_38690, PA14_31500, PA14_25080, PA14_68530, PA14_54640, PA14_42080, PA14_41950, PA14_56250, PA14_53220, PA14_56300, PA14_58030, PA14_30180, PA14_30190, PA14_41350, PA14_71740, PA14_71720, PA14_16690, PA14_41670, PA14_53480, PA14_05590